Candidate Homo sapiens genes, from OCR of the figure and alias matching: MSC, IFNG, APC, CTNNB1, EPCAM, TERT, ELL, LRP6, LRP5, NDUFA13

Caption: Schematic view of the Wnt signaling pathways between MSCs and HCC cells in inflammation microenvironment. Wnt is one of the signaling pathways that act in HCC for survival, tumor growth and overexpression of TERT and EpCAM. Wnt ligands activate this pathway by binding to the frizzled receptors and LRP5/6. Otherwise, Soluble Wnt antagonists including sFRP, Dkk-1, and Wif-1 modulated Initiation of Wnt signaling. MSCs had an inhibitory effect on the tumor cells proliferation through secreting these antagonists and TNF-α/β, IL-1α/β, and IL-6 for increasing of these inhibitory factors. Tumor cells can inhibit the production of PDGF-BB and IL-1β by MSCs, which in turn reduces angiogenesis
Paper: Mesenchymal stromal cells induce inhibitory effects on hepatocellular carcinoma through various signaling pathways. Jafar Ai, et al. Cancer Cell Int. 2019;19:329. PMC6894473, Fig. 1
Pathway figure: Schematic view of the Wnt signaling pathways between MSCs and HCC cells in inflammation microenvironment
